TetR/AcrR family transcriptional regulator, acrAB operon repressor
KEGG ortholog K03577
Symbol: acrR, smeT

Functional classification:
KEGG Orthology (KO) > Brite Hierarchies > Protein families: genetic information processing > Transcription factors
Transcription factors > Prokaryotic type > Helix-turn-helix > TetR/AcrR family

Genes in model organisms:
Escherichia coli K-12 MG1655: acrR

Cross-references:
COG: COG1309
